Feed-forward relay for decoding signal duration
Computational approaches for modeling regulatory cellular networks. Narat J. Eungdamrong, et al. Trends Cell Biol. ;14(12):661-669. PMC3619405, F3

Feed-forward relay for decoding signal duration. Recent studies by Blenis and co-workers have elucidated a potential mechanism for decoding the duration of a mitogen-activated protein kinase (MAPK) response [,]. The decoder essentially works as a feed-forward relay system. Activated MAPK induces transcription of intermediate-early genes such as c-fos. After c-fos is transcribed and translated, it can be degraded by the ubiquitin–proteasome pathway or stabilized by MAPK-1,2 interaction and phosphorylation. If the duration of MAPK activation is short compared with the lag associated with c-fos transcription and translation, there will be little activated (MAPK*) to phosphorylate the newly synthesized c-Fos protein, and c-Fos is ubiquitinated (c-Fos–Ub) and degraded. However, if the duration of MAPK activation is longer than the time required for transcription and translation of c-fos, MAPK* can bind to and phosphorylate c-Fos (c-Fos–P) and protect it against degradation. In turn, the stable c-Fos stimulates the transcription of Fos-dependent genes, even after MAPK is deactivated and, thus, the initial signal is propagated across time scales.
